Data on one enzyme class from the literature (BRENDA) (part 6 of 12)
Reaction: palmitoyl-CoA + L-carnitine = CoA + L-palmitoylcarnitine

KM (continued):
- 0.381 mM for L-carnitine (newborn pig, skeletal muscle); Sus scrofa [Lyvers Peffer 2007]
- 0.4 mM for palmitoyl-CoA (30°C, recombinant wildtype isozyme CPT1A); Homo sapiens [Lopez-Vinas 2007]
- 0.406 mM for L-carnitine; Drosophila melanogaster [Price 2010]
- 0.424-0.534 mM for L-carnitine (pH 7.2, 30°C, skeletal muscle CPT 1); Felis catus [Lin 2005]
- 0.431-0.527 mM for L-carnitine (pH 7.2, 30°C, liver CPT 1); Felis catus [Lin 2005]
- 0.45 mM for L-carnitine; Bos taurus [Halperin 1979]
- 0.46 mM for L-carnitine (5 wk old pig, skeletal muscle); Sus scrofa [Lyvers Peffer 2007]
- 0.461 mM for palmitoyl-CoA (mitochondria isolated from adult pig, pH 7.2, 30°C); Sus scrofa [Lin 2010]
- 0.4893 mM for L-carnitine (enzyme from 3 month old animal, at 25°C, pH not specified in the publication); Ctenopharyngodon idella [Hu 2015]
- 0.5 mM for L-carnitine (isoform L-CPT I, with 2[6-(4-chlorophenoxy)hexyl]oxirane-2-carboxylic acid); Rattus norvegicus [Weis 1994]
- 0.52 mM for L-carnitine (F352C/V368I/V605L mutant protein, COS-7 cell lysate); Homo sapiens [Yao 2008]
- 0.52 mM for palmitoyl-CoA; Drosophila melanogaster [Price 2010]
- 0.53 mM for L-carnitine (wild-type protein and F352C/V368I/V605L mutant protein, COS-7 cell lysate (doubly transfected)); Homo sapiens [Yao 2008]
- 0.56 mM for L-carnitine (wild-type M-CPT 1); Ovis aries [Price 2003]
- 0.59-1 mM for L-carnitine; Drosophila melanogaster [Price 2010]
- 0.6059 mM for L-carnitine (E17D mutant protein, mitochondrial preparation); Sus scrofa [Relat 2009]
- 0.617 mM for L-carnitine (mutant enzyme E3A); Homo sapiens [Zhu 2003]
- 0.63 mM for L-carnitine (mutant enzyme DELTA1-18/V19A/L23A/S24A); Homo sapiens [Zhu 2003]
- 0.652 mM for L-carnitine (mutant enzyme E3A/H5A/V19A/L23A/S24A); Homo sapiens [Zhu 2003]
- 0.6697 mM for L-carnitine (enzyme at hatching, at 25°C, pH not specified in the publication); Ctenopharyngodon idella [Hu 2015]
- 0.679 mM for L-carnitine (wild-type enzyme); Homo sapiens [Dai 2003]
- 0.683 mM for L-carnitine (wild-type protein, mitochondrial preparation); Homo sapiens [Relat 2009]
- 0.69 mM for L-carnitine (enzyme from spleen, at pH 8.0 and 37°C); Tachysurus fulvidraco [Zheng 2013]
- 0.706 mM for L-carnitine (mutant enzyme E3A/V19A/L23A/S24A); Homo sapiens [Zhu 2003]
- 0.7695 mM for L-carnitine (D17E mutant protein, mitochondrial preparation); Homo sapiens [Relat 2009]
- 0.785 mM for L-carnitine (chimaera in which the distinctive N-terminal segment of ovine m-BPT 1 is replaced with that from rat M-CPT 1); Ovis aries [Price 2003]
- 0.824 mM for L-carnitine (pH 8.0, 37°C, recombinant wild-type enzyme); Homo sapiens [Liu 2005]
- 0.913 mM for L-carnitine (wild-type enzyme); Homo sapiens [Zhu 2003]
- 0.92 mM for L-carnitine (pH 8.0, 37°C, recombinant revertant A305C); Homo sapiens [Liu 2005]
- 0.93 mM for L-carnitine (enzyme from muscle, at pH 8.0 and 37°C); Tachysurus fulvidraco [Zheng 2013]
- 0.95 mM for L-carnitine (recombinant CPT II); Rattus norvegicus [Johnson 1995]
- 0.968 mM for L-carnitine (mutant enzyme H5A); Homo sapiens [Zhu 2003]
- 0.98 mM for L-carnitine (enzyme from heart, at pH 8.0 and 37°C); Tachysurus fulvidraco [Zheng 2013]
- 1.139 mM for L-octanoylcarnitine; Homo sapiens [Finocchiaro 1990]
- 1.152 mM for L-carnitine (enzyme from 6 month old animal, at 25°C, pH not specified in the publication); Ctenopharyngodon idella [Hu 2015]
- 1.16 mM for L-carnitine (enzyme from liver, at pH 8.0 and 37°C); Tachysurus fulvidraco [Zheng 2013]
- 1.201 mM for L-carnitine (enzyme from 1 month old animal, at 25°C, pH not specified in the publication); Ctenopharyngodon idella [Hu 2015]
- 1.34 mM for L-carnitine (enzyme from intestine, at pH 8.0 and 37°C); Tachysurus fulvidraco [Zheng 2013]
- 1.38 mM for L-carnitine (25°C, pH not specified in the publication); Larimichthys crocea [Wang 2019]
- 1.588 mM for L-carnitine (mutant enzyme L764R); Homo sapiens [Dai 2003]
- 11.1 mM for L-carnitine (isoform CPT1a, at pH 7.4 and 30°C); Rattus norvegicus [Hada 2014]
- 127 mM for L-carnitine (microsomes, PC-12 cell, CPT1a); Rattus norvegicus [Sierra 2008]
- 2.18 mM for L-carnitine; Macrobrachium borellii [Lavarias 2009]
- 2.8 mM for L-carnitine (inner mitochondrial membrane); Bos taurus [Ramsay 1988]
- 25.35 mM for palmitoyl-CoA (microsomes of PC-12 cells overexpressing CPT1c); Rattus norvegicus [Sierra 2008]
- 4.44 mM for L-carnitine (isoform CPT1b, at pH 7.4 and 30°C); Rattus norvegicus [Hada 2014]
- 4.9 mM for palmitoyl-CoA (microsomes, PC-12 cell, CPT1a); Rattus norvegicus [Sierra 2008]
- 58.53 mM for L-carnitine (microsomes of PC-12 cells overexpressing CPT1c); Rattus norvegicus [Sierra 2008]

Specific activity:
- CPT I and II activities in muscle biopsis; Homo sapiens [Hertel 1999]
- activities of deletion and chimeric L-CPT I mutants; Rattus norvegicus, Sus scrofa [Nicot 2002]
- activity at early developmental stages in skeletal muscle; Sus scrofa [Schmidt 1998]
- activity of mutant enzymes; Homo sapiens [Liu 2005]
- activity of tissue-specific isozymes L-CPT1 and M-CPT1, overview; Rattus norvegicus [Doh 2005]
- plasma and free carnitine levels and enzyme activity at different developmental stages, overview; Felis catus [Lin 2005]
- plasma and free carnitine levels at different developmental stages of pigs, overview; Sus scrofa [Lyvers Peffer 2007]
- quantitative expression analysis; Mus musculus, Homo sapiens [Shin 2006]
- 0.00018 µmol/min/mg (mutant enzyme F352C/V368I, at 30°C, pH not specified in the publication); Homo sapiens [Yao 2015]
- 0.00027 µmol/min/mg (mutant enzyme V368I, at 30°C, pH not specified in the publication); Homo sapiens [Yao 2015]
- 0.00028 µmol/min/mg (wild type enzyme, at 30°C, pH not specified in the publication); Homo sapiens [Yao 2015]
- 0.00035 µmol/min/mg (transfected HEK-293T cell); Rattus norvegicus [Sierra 2008]
- 0.0006 µmol/min/mg (hepatocytes transduced with adenovirus encoding beta-galctosidase exposed to exogenous palmitate, measurement of CPT-1 activity at the end of the incubation period); Rattus norvegicus [Stefanovic-Racic 2008]
- 0.00062 µmol/min/mg (F352C/V368I/V605L mutant protein, COS-7 cell lysate); Homo sapiens [Yao 2008]
- 0.00063 µmol/min/mg (wild-type protein and F352C/V368I/V605L mutant protein, COS-7 cell lysate (doubly transfected)); Homo sapiens [Yao 2008]
- 0.00071 µmol/min/mg (P504L/V605L mutant protein, COS-7 cell lysate); Homo sapiens [Yao 2008]
- 0.00072 µmol/min/mg (F352C/V368I mutant protein, COS-7 cell lysate); Homo sapiens [Yao 2008]
- 0.00072 µmol/min/mg (wild-type protein and P504L/V605L mutant protein, COS-7 cell lysate (doubly transfected)); Homo sapiens [Yao 2008]
- 0.00073 µmol/min/mg (F352C mutant protein, COS-7 cell lysate); Homo sapiens [Yao 2008]
- 0.00076 µmol/min/mg (P504L mutant protein, COS-7 cell lysate); Homo sapiens [Yao 2008]
- 0.00078 µmol/min/mg (V605L mutant protein, COS-7 cell lysate); Homo sapiens [Yao 2008]
- 0.0008 µmol/min/mg (hepatocytes transduced with adenovirus encoding CPT-2 exposed to exogenous palmitate, measurement of CPT-1 activity at the end of the incubation period); Rattus norvegicus [Stefanovic-Racic 2008]
- 0.00081 µmol/min/mg (M647V mutant protein, COS-7 cell lysate); Homo sapiens [Yao 2008]
- 0.00085 µmol/min/mg (V368I mutant protein, COS-7 cell lysate); Homo sapiens [Yao 2008]
- 0.00087 µmol/min/mg (wild-type protein, COS-7 cell lysate); Homo sapiens [Yao 2008]
- 0.001 µmol/min/mg; Rattus norvegicus [McCormick 1983a]
- 0.001 µmol/min/mg (hepatocytes transduced with adenovirus encoding beta-galctosidase exposed to exogenous palmitate, measurement of CPT-2 activity at the end of the incubation period); Rattus norvegicus [Stefanovic-Racic 2008]
- 0.0013 µmol/min/mg; Rattus norvegicus [Brown 1997]
- 0.0013 µmol/min/mg (cell line 3T3-L1, CPT I, 6 days after differentiation); Mus musculus [Brown 1997]
- 0.0013 µmol/min/mg (native L-CPT I in liver mitochondria); Rattus norvegicus [Prip-Buus 1998]
- 0.0014 µmol/min/mg (CPT I after gamma-linoleic acid treatment); Rattus norvegicus [Colquhoun 2002]
- 0.0017 µmol/min/mg (hepatocytes transduced with adenovirus encoding CPT-1a exposed to exogenous palmitate, measurement of CPT-1 activity at the end of the incubation period); Rattus norvegicus [Stefanovic-Racic 2008]
- 0.0019 µmol/min/mg (hepatocytes transduced with adenovirus encoding CPT-1a exposed to exogenous palmitate, measurement of CPT-2 activity at the end of the incubation period); Rattus norvegicus [Stefanovic-Racic 2008]
- 0.00194 µmol/min/mg (transfectecd PC-12 cell); Rattus norvegicus [Sierra 2008]
- 0.002 µmol/min/mg (CPT II, red muscle); Oncorhynchus mykiss [Morash 2008]
- 0.0021 µmol/min/mg (hepatic CPT-1 activity, rats fed standard diet, transduced with adenovirus encoding beta-galctosidase, incubation with palmitate); Rattus norvegicus [Stefanovic-Racic 2008]
- 0.0021 µmol/min/mg (rat primary hepatocytes infected with adenovirus vectors expressing Ad-GFP); Rattus norvegicus [Sadana 2007]
- 0.00227 µmol/min/mg (mitochondrial fraction, wild-type protein expressed in COS-7 cell); Homo sapiens [Matsuo 2010]
- 0.00279 µmol/min/mg (wild-type protein, mitochondrial preparation); Sus scrofa [Relat 2009]
- 0.0028 µmol/min/mg (recombinant revertant A305C); Homo sapiens [Liu 2005]
- 0.0029 µmol/min/mg (hepatic CPT-1 activity, rats fed high-fat diet, transduced with adenovirus encoding beta-galctosidase, incubation with palmitate); Rattus norvegicus [Stefanovic-Racic 2008]
- 0.0029 µmol/min/mg (hepatic CPT-1 activity, rats fed standard diet, transduced with adenovirus encoding CPT-2, incubation with palmitate); Rattus norvegicus [Stefanovic-Racic 2008]
- 0.0029 µmol/min/mg (recombinant wild-type enzyme); Homo sapiens [Liu 2005]
- 0.0032 µmol/min/mg (mitochondrial fraction of recombinant Pichia pastoris expressing CPT I); Rattus norvegicus [De Vries 1997]
- 0.0032 µmol/min/mg (mitochondrial fraction of recombinant Saccharomyces cerevisiae expressing L-CPT I); Rattus norvegicus [Prip-Buus 1998]
- 0.0033 µmol/min/mg (hepatic CPT-1 activity, rats fed high-fat diet, transduced with adenovirus encoding CPT-2, incubation with palmitate); Rattus norvegicus [Stefanovic-Racic 2008]
- 0.0036 µmol/min/mg (CPT I); Rattus norvegicus [Colquhoun 2002]
- 0.0036 µmol/min/mg (rat primary hepatocytes infected with adenovirus vectors expressing Ad-PGC-1beta); Rattus norvegicus [Sadana 2007]
- 0.0041 µmol/min/mg (hepatic CPT-1 activity, rats fed standard diet, transduced with adenovirus encoding CPT-1a, incubation with palmitate); Rattus norvegicus [Stefanovic-Racic 2008]
- 0.00416 µmol/min/mg (chimeric protein: residues 1-128 of human enzyme recombined with pig enzyme, mitochondrial preparation); Sus scrofa [Relat 2009]
- 0.00443 µmol/min/mg (wild-type protein, mitochondrial preparation); Homo sapiens [Relat 2009]
- 0.00449 µmol/min/mg (chimeric protein: residues 1-50 of human enzyme recombined with pig enzyme, mitochondrial preparation); Sus scrofa [Relat 2009]
- 0.0046 µmol/min/mg (CPT II, liver); Oncorhynchus mykiss [Morash 2008]
- 0.0047 µmol/min/mg (CPT I, heart, plus 50 microM malonyl-CoA); Oncorhynchus mykiss [Morash 2008]
- 0.0051 µmol/min/mg (hepatic CPT-1 activity, rats fed high-fat diet, transduced with adenovirus encoding CPT-1a, incubation with palmitate); Rattus norvegicus [Stefanovic-Racic 2008]
- 0.0052 µmol/min/mg (recombinant wild-type L-CPT I); Sus scrofa [Nicot 2002]
- 0.0054 µmol/min/mg (CPT I, liver, plus 50 microM malonyl-CoA); Oncorhynchus mykiss [Morash 2008]
- 0.0054 µmol/min/mg (CPT I, white muscle, plus 50 microM malonyl-CoA); Oncorhynchus mykiss [Morash 2008]
- 0.0062 µmol/min/mg (cell line 3T3-L1, CPT II, 6 days after differentiation); Mus musculus [Brown 1997]
- 0.0063 µmol/min/mg (hepatocytes transduced with adenovirus encoding CPT-2 exposed to exogenous palmitate, measurement of CPT-2 activity at the end of the incubation period); Rattus norvegicus [Stefanovic-Racic 2008]
- 0.0069 µmol/min/mg (mitochondrial fraction of recombinant Pichia pastoris expressing CPT II); Rattus norvegicus [De Vries 1997]
- 0.0073 µmol/min/mg (solubilized CPT); Pisum sativum [Masterson 2000]
- 0.0078 µmol/min/mg (recombinant wild-type L-CPT I); Rattus norvegicus [Nicot 2002]
- 0.0081 µmol/min/mg (CPT I, liver); Oncorhynchus mykiss [Morash 2008]
- 0.0083 µmol/min/mg (CPT II, white muscle); Oncorhynchus mykiss [Morash 2008]
- 0.009 µmol/min/mg (CPT I); Rattus norvegicus [Kashfi 1994]
- 0.00942 µmol/min/mg (protein with deletion of residue 1-28, mitochondrial preparation); Sus scrofa [Relat 2009]
- 0.00943 µmol/min/mg (chimeric protein: residues 1-50 of pig enzyme recombined with human enzyme, mitochondrial preparation); Homo sapiens [Relat 2009]
- 0.01059 µmol/min/mg (chimeric protein: residues 1-128 of pig enzyme recombined with human enzyme, mitochondrial preparation); Homo sapiens [Relat 2009]
- 0.0106 µmol/min/mg (CPT II, heart); Oncorhynchus mykiss [Morash 2008]
- 0.0128 µmol/min/mg (CPT I, red muscle, plus 50 microM malonyl-CoA); Oncorhynchus mykiss [Morash 2008]
- 0.0148 µmol/min/mg (CPT I, white muscle); Oncorhynchus mykiss [Morash 2008]
- 0.01528 µmol/min/mg (protein with deletion of residue 1-18, mitochondrial preparation); Sus scrofa [Relat 2009]
- 0.0168 µmol/min/mg (CPT I, heart); Oncorhynchus mykiss [Morash 2008]
- 0.0263 µmol/min/mg (CPT I, red muscle); Oncorhynchus mykiss [Morash 2008]
- 0.0367 µmol/min/mg (mitochondrial fraction, 1 mM palmitoyl-CoA); Macrobrachium borellii [Lavarias 2009]
- 0.0565 µmol/min/mg (mitochondrial fraction); Macrobrachium borellii [Lavarias 2009]
- 0.43 µmol/min/mg (recombinant CPT II from Sf 9 insect cells); Rattus norvegicus [Johnson 1995]
- 0.473 µmol/min/mg (purified recombinant L-CPT I, reconstituted in liposomes); Rattus norvegicus [McGarry 2000]
- 13.2 µmol/min/mg (purified peroxisomal enzyme); Gallus gallus [Ishii 1987]
- 24 µmol/min/mg (purified enzyme); Rattus norvegicus [Pande 1986]
- 29.6 µmol/min/mg (purified enzyme); Rattus norvegicus [Miyazawa 1983]
- 33 µmol/min/mg (mutant S113L, pH 7.4, 30°C); Homo sapiens [Motlagh 2016]
- 39 µmol/min/mg (wild-type, pH 7.4, 30°C); Homo sapiens [Motlagh 2016]
- 4.65 µmol/min/mg (purified mitochondrial enzyme); Gallus gallus [Ishii 1987]
- 40 µmol/min/mg (purified enzyme); Bos taurus [Bieber 1986]
- 42 µmol/min/mg (purified enzyme); Bos taurus [Fiol 1984]
- 47.5 µmol/min/mg (purified enzyme); Bos taurus [Clarke 1981]

Function:
- malfunction (enzyme deficiency leads to a significant decrease in fatty acid beta-oxidation and adenosine triphosphate generation, combined with a reduced mitochondrial membrane potential, resulting in cellular apoptosis); Homo sapiens [Yao 2015]
- malfunction (enzyme inactivation inhibits cell growth and ATP production and decreases tumorigenicity of ovarian cancer cells in severe combined immunodeficiency mice); Homo sapiens [Pucci 2016]
- metabolism (arnitine palmitoyltransferase-1 is the critical enzyme for mitochondrial beta-oxidation of long-chain fatty acids); Homo sapiens [Setoyama 2013]
- metabolism (the enzyme is crucial for mitochondrial acylcarnitine formation and export to the extracellular fluids in mitochondrial fatty acid beta-oxidation disorders); Homo sapiens [Violante 2013b]
- physiological function (CPT1C expression correlates inversely with mammalian target of rapamycin pathway activation, and contributes to rapamycin resistance in murine primary tumors. Tumor cells constitutively expressing CPT1C show increased fatty acid oxidation, ATP production, and resistance to glucose deprivation or hypoxia. Cancer cells lacking CPT1C produce less ATP and are more sensitive to metabolic stress. CPT1C depletion via siRNA suppresses xenograft tumor growth and metformin responsiveness in vivo); Mus musculus [Zaugg 2011]
- physiological function (fasting does not significantly change Vmax and free carnitine content in liver. Catalytic efficiency (Vmax/Km) and the ratio free carnitine/Km increases in fish fasted for 4 days. Both indicators decline when fish fast for 12 days); Larimichthys crocea [Wang 2019]
- physiological function (heterologous expression of a constitutively active CPT1A variant in brown adipocyte cells leads to increased fatty acid oxidation, lipolysis, UCP1 protein levels and mitochondrial activity. Enhanced fatty acid oxidation reduces the palmitate-induced increase in triglyceride content and the expression of obese and inflammatory markers); Homo sapiens [Calderon-Dominguez 2016]
- physiological function (isoform CPT1C expression is frequently up-regulated in human lung tumors. Tumor cells constitutively expressing CPT1C show increased fatty acid oxidation, ATP production, and resistance to glucose deprivation or hypoxia. Conversely, cancer cells lacking CPT1C produce less ATP and are more sensitive to metabolic stress. CPT1Cdepletion via siRNA suppresses xenograft tumor growth and metformin responsiveness in vivo. CPT1C can be induced by hypoxia or glucose deprivation and is regulated by AMPKalpha); Homo sapiens [Zaugg 2011]
- physiological function (measurements of enzyme activity in mitochondria isolated from newborn, 24-h-old, fed or fasted, and 5-months-old pigs. Acetate rather than ketone bodies is the predominant radiolabeled product, and its production increases twofold with increasing fatty acid oxidation during the first 24-h suckling period. The rate of acetogenesis is directly proportional to isoform CPT I activity. The high activity of CPT I in 24-h-suckling piglets is not attributable to an increase in CPT I gene expression, but rather to a large decrease in the sensitivity of CPT I to malonyl-CoA inhibition, which offsets a developmental decrease in affinity of CPT I for palmitoyl-CoA. Acetate is the primary product of hepatic mitochondrial beta-oxidation in Sus scrofa and regulation during early development is mediated primarily via kinetic modulation of isoform CPT I.); Sus scrofa [Lin 2010]
- physiological function (ovarian cancer cells depend on or are addicted to enzyme-mediated fatty acid beta-oxidation for cell cycle progression); Homo sapiens [Pucci 2016]
- physiological function (silencing of CPT1C by siRNA leads to a significant decrease in DNA synthesis and weaker colony-forming capacities in PANC-1 and MDA-MB-231 cells. CPT1C-depleted PANC-1 and MDA-MB-231 cells arrest the cell cycle in G1 phase, changing this cell population from 30.0% to 58.0% and 50.3% to 56.0%, respectively. Silencing increases intracellular lipid content by 1.45fold. CPT1C knockdown cells accumulate intracellular ROS, compared with the negative control, by 2.8fold and causes rapid RH123 dequenching to 36.8%, which impairs the mitochondrial electrochemical gradient and permeability transition); Homo sapiens [Guan 2019]
- physiological function (silencing of CPT2 by siRNA leads to a decrease in DNA synthesis, decreases replicating DNA by 19.9% in MDA-MB-231 cells, and results in weaker colony-forming capacities. CPT1B-depleted PANC-1 and MDA-MB-231 cells arrest the cell cycle in G1 phase. Knockdown of CPT2 downregulates the mRNA levels of ERRbeta/gamma, GABPalpha, CREB and upregulates CISD1); Homo sapiens [Guan 2019]
- physiological function (treatment with Nepsilon-(carboxymethyl)-lysine-bovine serum albumin and CPT2 knockdown induce fibrosis-related gene expression and damage mitochondrial membrane potential, leading to renal fibrosis and diabetic nephropathy. CPT2 overexpression reverses Nepsilon-(carboxymethyl)-lysine-induced fibrosis-related gene expression); Homo sapiens [Lee 2020]
- physiological function (when fatty acid oxidation is reduced by genetic knockdown of CPT1, the proliferation rate of cancer cells decreases nearly 2fold and cannot be restored by acetate or octanoic acid supplementation. CPT1 knockdowns have altered mitochondrial morphology and impaired mitochondrial coupling, whereas cells in which CPT1 has been approximately 90% inhibited by etomoxir do not. Mitochondria isolated from CPT1 knockdowns show depleted concentrations of complex structural and signaling lipids. Expression of a catalytically dead CPT1 in CPT1 knockdowns does not restore mitochondrial coupling); Homo sapiens [Yao 2018]

Enzyme: EC 2.3.1.21: carnitine O-palmitoyltransferase.

References:
[Fiol 1984] Fiol, C.J.; Bieber, L.L. Sigmoid kinetics of purified beef heart mitochondrial carnitine palmitoyltransferase. Effect of pH and malonyl-CoA (1984), J. Biol. Chem., 259, 13084-13088.
[Clarke 1981] Clarke, P.R.H.; Bieber, L.L. Isolation and purification of mitochondrial carnitine octanoyltransferase activities from beef heart (1981), J. Biol. Chem., 256, 9861-9868.
[Ramsay 1988] Ramsay, R.R. The soluble carnitine palmitoyltransferase from bovine liver. A comparison with the enzymes from peroxisomes and from the mitochondrial inner membrane (1988), Biochem. J., 249, 239-245.
[Miyazawa 1983] Miyazawa, S.; Ozaka, H.; Osumi, T.; Hashiomoto, T. Purification and properties of carnitine octanoyltransferase and carnitine palmitoyltransferase from rat liver (1983), J. Biochem., 94, 529-542.
[Halperin 1979] Halperin, M.L.; Pande, S.V. Fatty acyl group transport into mitochondria: carnitine palmitoyl transferases EC 2.3.1.23 and the carnitine-acylcarnitine translocase (1979), Methods Enzymol., 56, 368-378.
[Ishii 1987] Ishii, S.; Ishii, H.; Watanabe, T.; Suga, T. Purification and properties of peroxisomal carnitine palmitoyltransferase in chick embryo liver (1987), Biochim. Biophys. Acta, 924, 530-542.
[Pande 1986] Pande, S.V.; Murthy, M.S.R.; Noel, H. Differential effects of phosphatidylcholine and cardiolipin on carnitine palmitoyltransferase activity (1986), Biochim. Biophys. Acta, 877, 223-230.
[McCormick 1983a] McCormick, K.; Notar-Francesco, V.J. Importance of albumin binding in the assay for carnitine palmitoyltransferase (1983), Biochem. J., 216, 495-498.
[Finocchiaro 1990] Finocchiaro, G.; Colombo, I.; DiDonato, S. Purification, characterization and partial amino acid sequences of carnitine palmitoyl-transferase from human liver (1990), FEBS Lett., 274, 163-166.
[Weis 1994] Weis, B.C.; Cowan, A.T.; Brown, N.; Foster, D.W.; McGarry, J.D. Use of a selective inhibitor of liver carnitine palmitoyltransferase I (CPT I) allows quantification of its contribution to total CPT I activity in rat heart. Evidence that the dominant cardiac CPT I isoform is identical to the skeletal muscle enzyme (1994), J. Biol. Chem., 269, 26443-26448.
[Kashfi 1994] Kashfi, K.; Mynatt, R.L.; Cook, G.A. Hepatic carnitine palmitoyltransferase-I has two independent inhibitory binding sites for regulation of fatty acid oxidation (1994), Biochim. Biophys. Acta, 1212, 245-252.
[Johnson 1995] Johnson, T.M.; Mann, W.R.; Dragland, C.J.; Anderson, R.C.; Nemecek, G.M.; Bell, P.A. Over-expression and characterization of active recombinant rat liver carnitine palmitoyltransferase II using baculovirus (1995), Biochem. J., 309, 689-693.
[De Vries 1997] De Vries, Y.; Arvidson, D.N.; Waterham, H.R.; Cregg, J.M.; Woldegiorgis, G. Functional characterization of mitochondrial carnitine palmitoyltransferases I and II expressed in the yeast Pichia pastoris (1997), Biochemistry, 36, 5285-5292.
[Brown 1997] Brown, N.F.; Hill, J.K.; Esser, V.; Kirkland, J.L.; Corkey, B.E.; Foster, D.W.; McGarry, J.D. Mouse white adipocytes and 3T3-L1 cells display an anomalous pattern of carnitine palmitoyltransferase (CPT) I isoform expression during differentiation. Inter-tissue and inter-species expression of CPT I and CPT II enzymes (1997), Biochem. J., 327, 225-231.
[Schmidt 1998] Schmidt, I.; Herpin, P. Carnitine palmitoyltransferase I (CPT I) activity and its regulation by malonyl-CoA are modulated by age and cold exposure in skeletal muscle mitochondria from newborn pigs (1998), J. Nutr., 128, 886-893.
[Prip-Buus 1998] Prip-Buus, C.; Cohen, I.; Kohl, C.; Esser, V.; McGarry, J.D.; Girard, J. Topological and functional analysis of the rat liver carnitine palmitoyltransferase 1 expressed in Saccharomyces cerevisiae (1998), FEBS Lett., 429, 173-178.
[Hertel 1999] Hertel, K.; Gellerich, F.N.; Hein, W.; Zierz, S. Kinetic investigation of carnitine palmitoyltransferases in homogenates of human skeletal muscle using L-amino-carnitine and malonyl-CoA (1999), Adv. Exp. Med. Biol., 466, 87-93.
[Masterson 2000] Masterson, C.; Wood, C. Carnitine palmitoyltransferases in pea leaf chloroplasts: partial purification, location, and properties (2000), Can. J. Bot., 78, 328-335.
[Colquhoun 2002] Colquhoun, A. Gamma-linolenic acid alters the composition of mitochondrial membrane subfractions, decreases outer mitochondrial membrane binding of hexokinase and alters carnitine palmitoyltransferase I properties in the Walker 256 rat tumour (2002), Biochim. Biophys. Acta, 1583, 74-84.
[Nicot 2002] Nicot, C.; Relat, J.; Woldegiorgis, G.; Haro, D.; Marrero, P.F. Pig liver carnitine palmitoyltransferase: chimera studies show that both the N- and C-terminal regions of the enzyme are important for the unusual high malonyl-CoA sensitivity (2002), J. Biol. Chem., 277, 10044-10049.
[McGarry 2000] McGarry, J.D.; Brown, N.F. Reconstitution of purified, active and malonyl-CoA-sensitive rat liver carnitine palmitoyltransferase I: relationship between membrane environment and malonyl-CoA sensitivity (2000), Biochem. J., 349, 179-187.
[Bieber 1986] Bieber, L.L.; Fiol, C. Purification and assay of carnitine acyltransferases (1986), Methods Enzymol., 123, 276-284.
[Zhu 2003] Zhu, H.; Shi, J.; Treber, M.; Dai, J.; Arvidson, D.N.; Woldegiorgis, G. Substitution of glutamate-3, valine-19, leucine-23, and serine-24 with alanine in the N-terminal region of human heart muscle carnitine palmitoyltransferase I abolishes malonyl CoA inhibition and binding (2003), Arch. Biochem. Biophys., 413, 67-74.
[Dai 2003] Dai, J.; Zhu, H.; Woldegiorgis, G. Leucine-764 near the extreme C-terminal end of carnitine palmitoyltransferase I is important for activity (2003), Biochem. Biophys. Res. Commun., 301, 758-763.
[Price 2003] Price, N.T.; Jackson, V.N.; van der Leij, F.R.; Cameron, J.M.; Travers, M.T.; Bartelds, B.; Huijkman, N.C.; Zammit, V.A. Cloning and expression of the liver and muscle isoforms of ovine carnitine palmitoyltransferase 1: residues within the N-terminus of the muscle isoform influence the kinetic properties of the enzyme (2003), Biochem. J., 372, 871-879.
[Shin 2006] Shin, E.S.; Cho, S.Y.; Lee, E.H.; Lee, S.J.; Chang, I.S.; Lee, T.R. Positive regulation of hepatic carnitine palmitoyl transferase 1A (CPT1A) activities by soy isoflavones and L-carnitine (2006), Eur. J. Nutr., 45, 159-164.
[Liu 2005] Liu, H.; Zheng, G.; Treber, M.; Dai, J.; Woldegiorgis, G. Cysteine-scanning mutagenesis of muscle carnitine palmitoyltransferase I reveals a single cysteine residue (Cys-305) is important for catalysis (2005), J. Biol. Chem., 280, 4524-4531.
[Lopez-Vinas 2007] Lopez-Vinas, E.; Bentebibel, A.; Gurunathan, C.; Morillas, M.; de Arriaga, D.; Serra, D.; Asins, G.; Hegardt, F.G.; Gomez-Puertas, P. Definition by functional and structural analysis of two malonyl-CoA sites in carnitine palmitoyltransferase 1A (2007), J. Biol. Chem., 282, 18212-18224.
[Lyvers Peffer 2007] Lyvers Peffer, P.; Lin, X.; Jacobi, S.K.; Gatlin, L.A.; Woodworth, J.; Odle, J. Ontogeny of carnitine palmitoyltransferase I activity, carnitine-Km, and mRNA abundance in pigs throughout growth and development (2007), J. Nutr., 137, 898-903.
[Lin 2005] Lin, X.; House, R.; Odle, J. Ontogeny and kinetics of carnitine palmitoyltransferase in liver and skeletal muscle of the domestic felid (Felis domestica) (2005), J. Nutr. Biochem., 16, 331-338.
[Doh 2005] Doh, K.O.; Kim, Y.W.; Park, S.Y.; Lee, S.K.; Park, J.S.; Kim, J.Y. Interrelation between long-chain fatty acid oxidation rate and carnitine palmitoyltransferase 1 activity with different isoforms in rat tissues (2005), Life Sci., 77, 435-443.
[Stefanovic-Racic 2008] Stefanovic-Racic, M.; Perdomo, G.; Mantell, B.S.; Sipula, I.J.; Brown, N.F.; ODoherty, R.M. A moderate increase in carnitine palmitoyltransferase 1a activity is sufficient to substantially reduce hepatic triglyceride levels (2008), Am. J. Physiol. Endocrinol. Metab., 294, E969-E977.
[Morash 2008] Morash, A.J.; Kajimura, M.; McClelland, G.B. Intertissue regulation of carnitine palmitoyltransferase I (CPTI): mitochondrial membrane properties and gene expression in rainbow trout (Oncorhynchus mykiss) (2008), Biochim. Biophys. Acta, 1778, 1382-1389.
[Sierra 2008] Sierra, A.Y.; Gratacos, E.; Carrasco, P.; Clotet, J.; Urena, J.; Serra, D.; Asins, G.; Hegardt, F.G.; Casals, N. CPT1c is localized in endoplasmic reticulum of neurons and has carnitine palmitoyltransferase activity (2008), J. Biol. Chem., 283, 6878-6885.
[Sadana 2007] Sadana, P.; Zhang, Y.; Song, S.; Cook, G.A.; Elam, M.B.; Park, E.A. Regulation of carnitine palmitoyltransferase I (CPT-Ialpha) gene expression by the peroxisome proliferator activated receptor gamma coactivator (PGC-1) isoforms (2007), Mol. Cell. Endocrinol., 267, 6-16.
[Matsuo 2010] Matsuo, T.; Yamamoto, A.; Yamamoto, T.; Otsuki, K.; Yamazaki, N.; Kataoka, M.; Terada, H.; Shinohara, Y. Replacement of C305 in Heart/Muscle-Type Isozyme of Human Carnitine Palmitoyltransferase I with Aspartic Acid and Other Amino Acids (2010), Biochem. Genet., 48, 193-201.
[Lavarias 2009] Lavarias, S.; Pasquevich, M.Y.; Dreon, M.S.; Heras, H. Partial characterization of a malonyl-CoA-sensitive carnitine O-palmitoyltransferase I from Macrobrachium borellii (Crustacea: Palaemonidae) (2009), Comp. Biochem. Physiol. B, 152, 364-369.
[Relat 2009] Relat, J.; Pujol-Vidal, M.; Haro, D.; Marrero, P.F. A characteristic Glu17 residue of pig carnitine palmitoyltransferase 1 is responsible for the low Km for carnitine and the low sensitivity to malonyl-CoA inhibition of the enzyme (2009), FEBS J., 276, 210-218.
[Yao 2008] Yao, D.; Mizuguchi, H.; Yamaguchi, M.; Yamada, H.; Chida, J.; Shikata, K.; Kido, H. Thermal instability of compound variants of carnitine palmitoyltransferase II and impaired mitochondrial fuel utilization in influenza-associated encephalopathy (2008), Hum. Mutat., 29, 718-727.
[Price 2010] Price, N.T.; Jackson, V.N.; Muller, J.; Moffat, K.; Borthwick, K.L.; Orton, T.; Zammit, V.A. Alternative exon usage in the single carnitine palmitoyltransferase 1 (CPT 1) gene of drosophila generates functional diversity in the kinetic properties of the enzyme. Differential expression of alternatively spliced variants in drosophila tissues (2010), J. Biol. Chem., 285, 7857-7865.
[Lin 2010] Lin, X.; Shim, K.; Odle, J. Carnitine palmitoyltransferase I control of acetogenesis, the major pathway of fatty acid {beta}-oxidation in liver of neonatal swine (2010), Am. J. Physiol. Regul. Integr. Comp. Physiol., 298, R1435-R1443.
[Zaugg 2011] Zaugg, K.; Yao, Y.; Reilly, P.T.; Kannan, K.; Kiarash, R.; Mason, J.; Huang, P.; Sawyer, S.K.; Fuerth, B.; Faubert, B.; Kalliomaeki, T.; Elia, A.; Luo, X.; Nadeem, V.; Bungard, D.; Yalavarthi, S.; Growney, J.D.; Wakeham, A.; Moolani, Y.; Silvester, J.; Ten, A.Y.; Bakker, W.; Tsuchihara, K.; Berger, S.L.; H, H.i. Carnitine palmitoyltransferase 1C promotes cell survival and tumor growth under conditions of metabolic stress (2011), Genes Dev., 25, 1041-1051.
[Hada 2014] Hada, T.; Yamamoto, T.; Yamamoto, A.; Ohkura, K.; Yamazaki, N.; Takiguchi, Y.; Shinohara, Y. Comparison of the catalytic activities of three isozymes of carnitine palmitoyltransferase 1 expressed in COS7 cells (2014), Appl. Biochem. Biotechnol., 172, 1486-1496.
[Violante 2013b] Violante, S.; Ijlst, L.; Te Brinke, H.; Tavares de Almeida, I.; Wanders, R.J.; Ventura, F.V.; Houten, S.M. Carnitine palmitoyltransferase 2 and carnitine/acylcarnitine translocase are involved in the mitochondrial synthesis and export of acylcarnitines (2013), FASEB J., 27, 2039-2044.
[Hu 2015] Hu, W.; Luo, Z.; Mai, K.S.; Liu, C.X.; Zheng, J.L. Ontogeny and kinetics of carnitine palmitoyltransferase I in hepatopancreas and skeletal muscle of grass carp (Ctenopharyngodon idella) (2015), Fish Physiol. Biochem., 41, 1393-1401.
[Setoyama 2013] Setoyama, D.; Fujimura, Y.; Miura, D. Metabolomics reveals that carnitine palmitoyltransferase-1 is a novel target for oxidative inactivation in human cells (2013), Genes Cells, 18, 1107-1119.
[Zheng 2013] Zheng, J.; Luo, Z.; Zhu, Q.; Chen, Q.; Gong, Y. Molecular characterization, Tissue distribution and kinetic analysis of carnitine palmitoyltransferase I in juvenile yellow catfish Pelteobagrus fulvidraco (2013), Genomics, 101, 195-203.
[Pucci 2016] Pucci, S.; Zonetti, M.J.; Fisco, T.; Polidoro, C.; Bocchinfuso, G.; Palleschi, A.; Novelli, G.; Spagnoli, L.G.; Mazzarelli, P. Carnitine palmitoyl transferase-1A (CPT1A): a new tumor specific target in human breast cancer (2016), Oncotarget, 12, 19982-19996.
[Yao 2015] Yao, M.; Cai, M.; Yao, D.; Xu, X.; Yang, R.; Li, Y.; Zhang, Y.; Kido, H.; Yao, D. Abbreviated half-lives and impaired fuel utilization in carnitine palmitoyltransferase II variant fibroblasts (2015), PLoS ONE, 10, e0119936.
[Wang 2019] Wang, C.C.; Si, L.F.; Li, W.Y.; Zheng, J.L. A functional gene encoding carnitine palmitoyltransferase 1 and its transcriptional and kinetic regulation during fasting in large yellow croaker (2019), Comp. Biochem. Physiol. B, 231, 26-33 .
[Guan 2019] Guan, L.; Chen, Y.; Wang, Y.; Zhang, H.; Fan, S.; Gao, Y.; Jiao, T.; Fu, K.; Sun, J.; Yu, A.; Huang, M.; Bi, H. Effects of carnitine palmitoyltransferases on cancer cellular senescence (2019), J. Cell. Physiol., 234, 1707-1719 .
[Motlagh 2016] Motlagh, L.; Golbik, R.; Sippl, W.; Zierz, S. Stabilization of the thermolabile variant S113L of carnitine palmitoyltransferase II (2016), Neurol. Genet., 2, e53 .
[Lee 2020] Lee, J.; Hyon, J.; Min, J.; Huh, Y.; Kim, H.; Lee, H.; Yun, S.; Choi, C.; Jeong Ha, S.; Park, J.; Chung, Y.; Jeong, H.; Ha, S.; Jung, S.; Kim, Y.; Han, E. Mitochondrial carnitine palmitoyltransferase 2 is involved in Nepsilon-(carboxymethyl)-lysine-mediated diabetic nephropathy (2020), Pharmacol. Res., 152, 104600 .
[Yao 2018] Yao, C.H.; Liu, G.Y.; Wang, R.; Moon, S.H.; Gross, R.W.; Patti, G.J. Identifying off-target effects of etomoxir reveals that carnitine palmitoyltransferase I is essential for cancer cell proliferation independent of beta-oxidation (2018), PLoS Biol., 16, e2003782 .
[Calderon-Dominguez 2016] Calderon-Dominguez, M.; Sebastian, D.; Fucho, R.; Weber, M.; Mir, J.F.; Garcia-Casarrubios, E.; Obregon, M.J.; Zorzano, A.; Valverde, A.M.; Serra, D.; Herrero, L. Carnitine palmitoyltransferase 1 increases lipolysis, UCP1 protein expression and mitochondrial activity in brown adipocytes (2016), PLoS ONE, 11, e0159399 .